Complex: SWI/SNF ATP-dependent chromatin remodeling complex, ACTL6A-ARID1A-SMARCA2 variant
Organism: Mus musculus
Complex Portal accession: CPX-1232
Also called: mammalian SWI/SNF complex; BAF ATP-dependent chromatin remodeling complex; SWI/SNF ATP-dependent chromatin remodelling complex; Brahma complex; SWI/SNF complex; SWItch/Sucrose Non-Fermentable complex; BAF complex; BRG1-associated factors complex; BRM-associated factors complex; mSWI/SNF complex; SWI/SNF-A complex

An ATP-dependent chromatin remodeling complex which is recruited to tissue- and lineage-specific promoters and enhancers of target genes and then alters chromatin structure. The precise process is undefined but the complex appears to reduce the superhelicity of the promoter region DNA around nucleosomes and may produce short DNA loops that are detached from the the nucleosomes, enabling access to the promoter region for a range of transcription factors and the pre-initiation complex (PIC). The complex also plays a role in double-strand break and nucleotide excision repair mechanisms and in the decatenation of newly replicated sister chromatids, a requirement for proper chromosome segregation during mitosis. Also targeted to chromatin by phosphatidylinositol-4,5-bisphosphate which promotes the complex binding to actin filaments. The complex additionally interacts with a range of nuclear receptors and the vitamin D receptor (Vdr, P48281) via Smarcd subunits. SWI/SNF complexes containing Dpf3 are specific to muscle cells where they play an essential role in the development of heart and skeletal muscle cells. Also found in brown adipocytes where they regulate gene-expression of brown fat-selective genes. Acts as transcriptional repressor of neuronal genes in non-neuronal cells by interacting with the REST repressor complex and histone deacetylases (HDACs). In this variant of the complex transcriptional repression is probably driven by the presence of the Arid1a subunit. The SWI/SNF complexes have been reported as consisting of 8 to 14 subunits. It is likely that the two ATPases, Smarca2/Brm (this complex) and Smarca4/Brg1 (CPX-1233) do not co-occur in the same complex. Smarcd1 (Baf60a) and Smarcd2 (Baf60b) also may not co-occur. The following proteins may be associated with SWI/SNF (BAF) complex variants, with one or more from each family present in any given complex: Dpf2/Baf45d (Q61103), Brd9 (Q3UQU0), Ss18 (Q62280), Bcl11a (Q9QYE3), Bcl11b (Q99PV8), Bcl7a (Q9CXE2), Bcl7b (Q921K9), BCL7C (O08664). Mutations in several subunits affect tissue and developmental processes such as nervous system and cardiac development and maintenance of pluripotency resulting in tumorigenesis or the development of intellectual disorders.

Properties: MW approximately 2 MDa. May contain 2 instances of each subunit as calculated total MW for all subunits is approximately 1 MDa. While the complex is recruited to chromatin by lineage-specific transcription factors it also binds directly to the DNA via several of its subunits, such as Arid1a, Smarcb1 and Smarce1. Smarce1 also has DNA binding-bending activity.

Gene Ontology: ATPase-dependent chromatin remodeler activity (GO:0140658); regulation of G1/S transition of mitotic cell cycle (GO:2000045); positive regulation of double-strand break repair (GO:2000781); regulation of nucleotide-excision repair (GO:2000819); brahma complex (GO:0035060); chromatin remodeling (GO:0006338); double-stranded DNA binding (GO:0003690); ATPase activity (GO:0016887); chromatin (GO:0000785); regulation of mitotic metaphase/anaphase transition (GO:0030071); ATP binding (GO:0005524); DNA binding, bending (GO:0008301); phosphatidylinositol-4,5-bisphosphate binding (GO:0005546); positive regulation of cell differentiation (GO:0045597); positive regulation of T cell differentiation (GO:0045582); regulation of transcription from RNA polymerase II promoter (GO:0006357); regulation of G0 to G1 transition (GO:0070316); positive regulation of myoblast differentiation (GO:0045663)

Components:
- Arid1a (AT-rich interactive domain-containing protein 1A, UniProt A2BH40)
- Smarce1 (SWI/SNF-related matrix-associated actin-dependent regulator of chromatin subfamily E member 1, UniProt O54941)
- Actb (Actin, cytoplasmic 1, UniProt P60710)
- Smarcc1 (SWI/SNF complex subunit SMARCC1, UniProt P97496)
- Smarcd1 (SWI/SNF-related matrix-associated actin-dependent regulator of chromatin subfamily D member 1, UniProt Q61466)
- Smarca2 (SWI/SNF-related matrix-associated actin-dependent regulator of chromatin subfamily A member 2, UniProt Q6DIC0)
- Smarcd3 (SWI/SNF-related matrix-associated actin-dependent regulator of chromatin subfamily D member 3, UniProt Q6P9Z1)
- Smarcc2 (SWI/SNF complex subunit SMARCC2, UniProt Q6PDG5)
- Smarcd2 (SWI/SNF-related matrix-associated actin-dependent regulator of chromatin subfamily D member 2, UniProt Q99JR8)
- Smarcb1 (SWI/SNF-related matrix-associated actin-dependent regulator of chromatin subfamily B member 1, UniProt Q9Z0H3)
- Actl6a (Actin-like protein 6A, UniProt Q9Z2N8)

EC: 3.6.4
Evidence: biological system reconstruction evidence based on inference from background scientific knowledge used in manual assertion (ECO:0005547)
References: PMID 12620226, PMID 11790558, PMID 18809673, PMID 23644491, PMID 11073988, PMID 9843504, PMID 28408647, PMID 10884406, PMID 9845365